Organism: Pectobacterium carotovorum subsp. carotovorum (strain PC1)

Sub-pathway: glycine from L-threonine
Step 1 of 2: L-threonine 3-dehydrogenase, gene tdh (PC1_4086), UniProt C6DIA7, EC 1.1.1.103
  L-threonine + NAD(+) = (2S)-2-amino-3-oxobutanoate + NADH + H(+) [RHEA:13161]
  Cofactors: Zn(2+)
  Location: Cytoplasm
  Evidence for the pathway: by sequence model

Pathway: L-threonine degradation via oxydo-reductase pathway (amino-acid degradation) in Pectobacterium carotovorum subsp. carotovorum (strain PC1).
